HPr
Escherichia coli, iPTMnet

Note: the organism is that of the substrates

Substrates (phosphorylation sites) (5):
- mtlA (mannitol-specific PTS enzyme IICBA component): H554 (UniProt); PMID 12202490
- cmtB (mannitol-specific PTS enzyme IIA component CmtB): H67 (UniProt); PMID 17803963
- manX (mannose-specific PTS enzyme IIAB component): H10 (UniProt); PMID 2681202
- chbA (N,N'-diacetylchitobiose-specific PTS enzyme IIA component): H89 (UniProt); PMID 10913118
- crr (Enzyme IIA(Glc)): H91 (UniProt); PMID 2657735
